# PTPN2
Type: protein
Organism: Homo sapiens
Identifier: P17706
Protein name: Tyrosine-protein phosphatase non-receptor type 2

Targets:
1. PTPN2 down-regulates AKT (protein family) (indirect). PMID 12612081
2. PTPN2 down-regulates AKT1 (indirect). PMID 12612081
3. PTPN2 up-regulates the activity of BCL2L11 by dephosphorylation (indirect). PMID 21984578
4. PTPN2 up-regulates GJA1 by dephosphorylation at Tyr247, Tyr265. PMID 24849651
5. PTPN2 down-regulates EGFR by dephosphorylation. PMID 11514572, PMID 15592458
6. PTPN2 down-regulates FKBP4 by dephosphorylation. PMID 12552015
7. PTPN2 down-regulates FYN by dephosphorylation at Tyr420. PMID 22080863
8. PTPN2 down-regulates the activity of GHR by dephosphorylation at Tyr566, Tyr487, Tyr332, Tyr534. PMID 12907755
9. PTPN2 down-regulates the activity of INSR by dephosphorylation at Tyr1190, Tyr1189. PMID 30230471, PMID 12612081
10. PTPN2 down-regulates INSR by dephosphorylation at Tyr1189, Tyr1190, Tyr999, Tyr1185. PMID 10734133, PMID 1373652
11. PTPN2 down-regulates the activity of JAK1 by dephosphorylation at Tyr1035, Tyr1034. PMID 11909529, PMID 15780598
12. PTPN2 down-regulates the activity of JAK3 by dephosphorylation. PMID 15780598
13. PTPN2 down-regulates the activity of KDR by dephosphorylation at Tyr1059, Tyr1214, Tyr1054, Tyr1175. PMID 18840653, PMID 29955047
14. PTPN2 down-regulates KDR by dephosphorylation at Tyr1214, Tyr996. PMID 18840653
15. PTPN2 down-regulates the activity of KRAS by dephosphorylation. PMID 33122197
16. PTPN2 down-regulates MET by dephosphorylation at Tyr1235, Tyr1234. PMID 18819921
17. PTPN2 down-regulates the activity of MET by dephosphorylation at Tyr1235, Tyr1234. PMID 18819921
18. PTPN2 down-regulates the activity of PDGFRB by dephosphorylation at Tyr771, Tyr1021. PMID 14966296
19. PTPN2 down-regulates the activity of SHC1 by dephosphorylation at Tyr349. PMID 9488479
20. PTPN2 down-regulates the activity of SRC by dephosphorylation. PMID 33603165
21. PTPN2 down-regulates SRC by dephosphorylation. PMID 22080863
22. PTPN2 down-regulates the activity of STAT1 by dephosphorylation at Tyr701. PMID 12138178, PMID 15780598
23. PTPN2 down-regulates STAT1 by dephosphorylation at Tyr701. PMID 12138178
24. PTPN2 down-regulates STAT3 by dephosphorylation at Tyr705. PMID 12138178
25. PTPN2 down-regulates the activity of STAT3 by dephosphorylation at Tyr705. PMID 15780598
26. PTPN2 down-regulates the activity of STAT5A by dephosphorylation. PMID 15780598
27. PTPN2 down-regulates the activity of STAT5B by dephosphorylation. PMID 12359225
28. PTPN2 down-regulates the activity of STAT6 by dephosphorylation. PMID 17210636
29. PTPN2 down-regulates WASL by dephosphorylation at Tyr256. PMID 16293614
30. PTPN2 acts, with unknown effect, on KDR by dephosphorylation at Tyr996. PMID 18840653